Reaction: D-Alanyl-D-threonine + ATP + UDP-N-acetyl-alpha-muramoyl-L-alanyl-D-alpha-glutamyl-L-lysine = UDP-N-acetylmuramoyl-L-alanyl-D-glutamyl-L-lysyl-D-alanyl-D-threonine + ADP + phosphate
Not balanced or not checked.
Compounds:
- D-Alanyl-D-threonine (MNXM167540; sabiorkM:24666), C7H14N2O4, charge 0, SMILES C[C@@H](N)C(O)=N[C@H](C(=O)O)[C@@H](C)O
- ATP (MNXM3; chebi:30616), C10H12N5O13P3, charge -4, SMILES NC1=NC=NC2=C1N=CN2[C@@H]1O[C@H](COP(=O)([O-])OP(=O)([O-])OP(=O)([O-])[O-])[C@@H](O)[C@H]1O
- UDP-N-acetyl-alpha-muramoyl-L-alanyl-D-alpha-glutamyl-L-lysine (MNXM739164; chebi:9837), C34H55N7O24P2, charge 0, SMILES CC(=O)N[C@H]1[C@@H](OP(=O)(O)OP(=O)(O)OC[C@H]2O[C@@H](N3C=CC(=O)NC3=O)[C@H](O)[C@@H]2O)O[C@H](CO)[C@@H](O)[C@@H]1O[C@H](C)C(=O)N[C@@H](C)C(=O)N[C@H](CCC(=O)O)C(=O)N[C@@H](CCCCN)C(=O)O
- UDP-N-acetylmuramoyl-L-alanyl-D-glutamyl-L-lysyl-D-alanyl-D-threonine (MNXM169376; sabiorkM:24589)
- ADP (MNXM40333; chebi:456216), C10H12N5O10P2, charge -3, SMILES NC1=NC=NC2=C1N=CN2[C@@H]1O[C@H](COP(=O)([O-])OP(=O)([O-])[O-])[C@@H](O)[C@H]1O
- phosphate (MNXM9; chebi:43474), HO4P, charge -2, SMILES [H]OP(=O)([O-])[O-]

The same reaction in each source database:
- SABIO-RK: ATP + UDP-N-acetylmuramoyl-L-alanyl-D-glutamyl-L-lysine + D-Alanyl-D-threonine = ADP + Phosphate + UDP-N-acetylmuramoyl-L-alanyl-D-glutamyl-L-lysyl-D-alanyl-D-threonine

Names: D-alanine--D-alanine ligase
EC numbers: 6.3.2.4 (D-alanine--D-alanine ligase)
Source identifiers: SABIO-RK 9790
MetaNetX MNXR134001
